similanpyrone B biosynthetic gene cluster (FunBGCs FBGC00675)

Organism: Simplicillium lamellicola HDN13-430
Core enzymes: NR-PKS

Genes, in cluster order
- SlPKS4 (WNS47480.1): polyketide synthase SlPKS4

References: PMID 37755103, doi:10.3390/md21090490